Organism: Homo sapiens

Receptors in cell-cell communication lists:
- BOC (Brother of CDO): listed by Cellinker (via LIANA), NicheNet v2
- CD320 (CD320 antigen): listed by Cellinker (via LIANA), NicheNet v2
- CD33 (Myeloid cell surface antigen CD33): listed by Cellinker (via LIANA), NicheNet v2
- CD4 (T-cell surface glycoprotein CD4): listed by Cellinker (via LIANA), NicheNet v2
- LRP12 (Low-density lipoprotein receptor-related protein 12): listed by Cellinker (via LIANA), NicheNet v2
- LRRC4C (Leucine-rich repeat-containing protein 4C): listed by Cellinker (via LIANA), NicheNet v2
- PCDHAC1 (Protocadherin alpha-C1): listed by Cellinker (via LIANA), NicheNet v2
- SIGLEC10 (Sialic acid-binding Ig-like lectin 10): listed by Cellinker (via LIANA), NicheNet v2
- SIGLEC8 (Sialic acid-binding Ig-like lectin 8): listed by Cellinker (via LIANA), NicheNet v2
- TIMD4 (T-cell immunoglobulin and mucin domain-containing protein 4): listed by Cellinker (via LIANA), NicheNet v2
- TNFRSF11B (Tumor necrosis factor receptor superfamily member 11B): listed by Cellinker (via LIANA), NicheNet v2
- NCR1 (Natural cytotoxicity triggering receptor 1): listed by NicheNet v2
- NRP2 (Neuropilin-2): listed by NicheNet v2
- NTRK3 (NT-3 growth factor receptor): listed by NicheNet v2
- PTPRO (Receptor-type tyrosine-protein phosphatase O): listed by NicheNet v2

Ligand: SIGLEC7
Protein name: Sialic acid-binding Ig-like lectin 7